A drug

## Properties
- Formula: C6402H9864N1676O1994S42
- Exact mass: 143471.0249
- Mol weight: 143559.65
- Type: Peptide Monoclonal antibody
- Sequence: (Heavy chain) EVQLVQSGAE VKKPGESLKI SCKGSGYSFS NYWIGWVRQM PGKGLEWMGI IDPSNSYTRY SPSFQGQVTI SADKSISTAY LQWSSLKASD TAMYYCARWY YKPFDVWGQG TLVTVSSAST KGPSVFPLAP SSKSTSGGTA ALGCLVKDYF PEPVTVSWNS GALTSGVHTF PAVLQSSGLY SLSSVVTVPS SSLGTQTYIC NVNHKPSNTK VDKKVEPKSC DKTHTCPPCP APELLGGPSV FLFPPKPKDT LMISRTPEVT CVVVDVSHED PEVKFNWYVD GVEVHNAKTK PREEQYNSTY RVVSVLTVLH QDWLNGKEYK CKVSNKALPA PIEKTISKAK GQPREPQVYT LPPSRDELTK NQVSLTCLVK GFYPSDIAVE WESNGQPENN YKTTPPVLDS DGSFFLYSKL TVDKSRWQQG NVFSCSVMHE ALHNHYTQKS LSLSPGK (Light chain) QSVLTQPPSV SGAPGQRVTI SCTGSSSNIG SGYDVHWYQQ LPGTAPKLLI YGNSKRPSGV PDRFSGSKSG TSASLAITGL QSEDEADYYC ASWTDGLSLV VFGGGTKLTV LGQPKAAPSV TLFPPSSEEL QANKATLVCL ISDFYPGAVT VAWKADSSPV KAGVETTTPS KQSNNKYAAS SYLSLTPEQW KSHRSYSCQV THEGSTVEKT VAPTECS (Disulfide bridge: H22-H96, H144-H200, H220-L216, H226-H'226, H229-H'229, H261-H321, H367-H425, H'22-H'96, H'144-H'200, H'220-L'216, H'261-H'321, H'367-H'425, L22-L90, L139-L198, L'22-L'90, L'139-L'198; Modified residue: L1, L'1 Q=pyroglutamic acid; Glycosylation site: Asn-297, Asn-297'')

## Efficacy
- Antipsoriatic, Anti-IL-23 antibody

## Diseases
- Plaque psoriasis

## Targets
- IL23A

## Pathways of the targets
- Cytokine-cytokine receptor interaction (hsa04060)
- JAK-STAT signaling pathway (hsa04630)

## Class
- Immunological agent
- DG02019  Interleukin inhibitor

Name of this drug: Guselkumab (USAN/INN)
KEGG drug D10438
Also called: Guselkumab (genetical recombination) (JAN); Tremfya (TN)

## Classification
- Anatomical Therapeutic Chemical (ATC) classification > L ANTINEOPLASTIC AND IMMUNOMODULATING AGENTS > L04 IMMUNOSUPPRESSANTS > L04A IMMUNOSUPPRESSANTS > L04AC Interleukin inhibitors > L04AC16 Guselkumab
- USP drug classification > Immunological Agents > Immunological Agents, Other > Interleukin Blockers > Guselkumab
- Therapeutic category of drugs in Japan > 3  Agents affecting metabolism > 39  Other agents affecting metabolism > 399  Miscellaneous > 3999  Others
- Drug groups > Immunological agent > DG02019  Interleukin inhibitor
- Drug classes > Immunological agent > DG02019  Interleukin inhibitor
- Target-based classification of drugs > Signaling molecules and receptors > Cytokines > Interleukins > IL23A
- New drug approvals in the USA [br08319.html] > New molecular entities and new therapeutic biological products
- New drug approvals in Europe [br08329.html] > European public assessment reports (EPAR) authorised medicine
- New drug approvals in Japan [br08318.html] > Drugs with new active ingredients
- New drug approvals in the USA, Europe and Japan [br08328.html] > Approval dates by FDA, EMA and PMDA

## Comment
- Treatment of inflammatory diseases, psoriasis
- Therapeutic category: 3999
- ATC code: L04AC16
- Product: D10438<JP/US>

## Cross-references
- CAS: 1350289-85-8
- PubChem: 172232531
